Simplified scheme of signaling pathways required for maintenance of pluripotency of mESC (top panel) and hESC (bottom panel)
Key Players in the Gene Networks Guiding ESCs toward Mesoderm. Nadezda Omelyanchuk, et al. J Stem Cells. ;4(3):147-160. PMC2888472, Figure 2

Simplified scheme of signaling pathways required for maintenance of pluripotency of mESC (top panel) and hESC (bottom panel). While both mouse and human ESC require an optimal expression level of Oct4 and Nanog for maintaining pluripotency, the signaling pathways involved in obtaining these optimal expression levels vary significantly in mouse and man. In mESC concomitant LIF and BMP4 signaling are required: LIF causes activation of the JAK/Stat3, MEK/ERK1/2 and PI3K/Akt pathways. JAK/Stat3 signaling is necessary for suppression of differentiation into mesoderm and endoderm. Activation of the PI3K/Akt pathway – apart from being a survival pathway, leads to inhibition of GSK3, resulting in β–catenin translocation to the nucleus and protection of c-myc from degradation, a further mechanism for maintenance of pluripotency. Alternatively this pathway is also activated by canonical Wnt signaling. LIF also activates the MEK/ERK1/2 pathway, which is a differentiation pathway in mESC, and inhibition of various MAPK pathways including the MEK/ERK1/2 pathway is one of the mechanisms by which BMP4 contributes to the maintenance of pluripotency. Concomitantly BMP4 activates the Smad1/5/8 pathway, which inhibits mESC differentiation to neuroectoderm and in combination with Stat3 signaling maintains pluripotency. The Activin pathway described below as important for the pluripotency of hESC, is also necessary for that purpose in mESC, but is provided in an autocrine fashion by the ESC themselves. In contrast, in hESC, FGF2 in combination with Activin, a member of the TGFβ family maintains pluripotency. FGF2 uses at least 3 different signaling cascades for this purpose: 1) It activates the MEK/ERK1/2 pathway, - which is necessary for maintenance of pluripotency in hESC, in contrast to mESC, where this pathway causes differentiation. 2) It inhibits the Smad1/5/8 pathway. Smad1/5/8 activation in hESC causes differentiation, - again opposite effects are seen in mouse and human cells, and 3) FGF2 is known to activate the PI3K/Akt cascade, a pathway contributing to the maintenance of pluripotency in both hESC and mESC. Finally Activin and possibly other TGFβ family members, activate the Smad2/3 pathway, which causes upregulation of Nanog and Oct4 transcription. Nanog prevents neuroectoderm formation induced by FGF2 alone.

Candidate Homo sapiens genes, from OCR of the figure and alias matching: LIF, STAT3, SMAD5, SMAD1, NANOG, SMAD2, SMAD3
